Pathway figure: Glycogen synthesis from exogenous [U-13C]fructose, unlabeled endogenous sources and hepatic glucose enriched with exogenous [U-13C]glucose
Paper: Determining the contribution of a high-fructose corn syrup formulation to hepatic glycogen synthesis during ad-libitum feeding in mice. Giada DiNunzio, et al. Sci Rep. 2020;10:12852. PMC7393509, Figure 1
Automatic matches of the figure's words to Homo sapiens gene names (unchecked): RPL23

Caption: Schematic of glycogen synthesis from exogenous [U-13C]fructose, unlabeled endogenous sources and hepatic glucose enriched with exogenous [U-13C]glucose. 13C-isotopomers of triose-P intermediates and glycogen originating from [U-13C]fructose are shown by red circles while glycogen 13C-isotopomers that originated via the Krebs cycle are shown as pink. Glycogen formed from hepatic glucose via the direct pathway is shown as yellow. Unlabeled glycogen and unlabeled precursors are represented by unfilled circles. For simplicity, some metabolic intermediates were omitted and only those 13C-isotopomers within the 456-triose moiety of glycogen are shown. The blue shading represents glycogen molecules that are enriched with 2H in positions 2, 5 and 6s from 2H2O.
